STUB1/CHIP acts as an inhibitor of necroptosis by mediating ubiquitination and lysosome-mediated degradation of RIPK1 and RIPK3 (Human).
Organism: Homo sapiens
Type: Gene Ontology causal activity model

Activities in causal order:
1. ubiquitin protein ligase activity, enabled by STUB1 [direct assay: PMID 26900751]
   input: RIPK1 [PMID 26900751]
   occurs in: cytoplasm [PMID 17369820, PMID 23973223]
   part of: lysosomal protein catabolic process (part of negative regulation of necroptotic process) [PMID 26900751]
   directly negatively regulates (-) step 2 (RIPK1 protein serine/threonine kinase activity) [direct assay: PMID 26900751]
2. protein serine/threonine kinase activity, enabled by RIPK1 [direct assay: PMID 22817896]
   input: RIPK3 [PMID 22817896]
   occurs in: cytoplasm [GO_REF:0000024]
   part of: necroptotic signaling pathway [PMID 22817896]
   directly positively regulates (+) step 4 (RIPK3 protein serine/threonine kinase activity) [direct assay: PMID 22817896]
3. ubiquitin protein ligase activity, enabled by STUB1 [direct assay: PMID 26900751]
   input: RIPK3 [PMID 26900751]
   occurs in: cytoplasm [PMID 17369820, PMID 23973223]
   part of: lysosomal protein catabolic process (part of negative regulation of necroptotic process) [PMID 26900751]
   directly negatively regulates (-) step 4 (RIPK3 protein serine/threonine kinase activity) [direct assay: PMID 26900751]
4. protein serine/threonine kinase activity, enabled by RIPK3 [direct assay: PMID 37884510]
   input: MLKL [PMID 37884510]
   occurs in: cytosol [PMID 22265413]
   part of: necroptotic signaling pathway [PMID 37884510]
   directly positively regulates (+) step 5 (MLKL wide pore channel activity) [direct assay: PMID 37884510]
5. wide pore channel activity, enabled by MLKL [direct assay: PMID 24703947]
   occurs in: plasma membrane [PMID 24703947]
   part of: execution phase of necroptosis [PMID 24703947]
   is causally upstream of, positive effect (+) step 7 (SIGLEC12 membrane destabilizing activity) [direct assay: PMID 41225007]
6. serine-type endopeptidase activity, enabled by TMPRSS4 [direct assay: PMID 41225007]
   input: SIGLEC12 [PMID 41225007]
   part of: protein maturation (part of positive regulation of necroptotic process) [PMID 41225007]
   directly positively regulates (+) step 7 (SIGLEC12 membrane destabilizing activity) [direct assay: PMID 41225007]
7. membrane destabilizing activity, enabled by SIGLEC12 [direct assay: PMID 41225007]
   occurs in: plasma membrane [PMID 41225007]
   part of: execution phase of necroptosis [PMID 41225007]

Gene products: MLKL, RIPK1, RIPK3, SIGLEC12, STUB1, TMPRSS4